Organism: Homo sapiens

Receptors in cell-cell communication lists:
EGFR (Epidermal growth factor receptor): listed by Baccin 2019 (via LIANA), CellCall (via LIANA), CellChatDB (via LIANA), CellChatDB v2, CellPhoneDB (via LIANA), CellPhoneDB v5, CellTalkDB, ConnectomeDB2025, EMBRACE (via LIANA), Guide to Pharmacology (via LIANA), ICELLNET (via LIANA), ICELLNET v2, Kirouac 2010 (via LIANA), LRdb, NicheNet v1, NicheNet v2, OmniPath ligrecextra, Pavlicev 2017, Qiao 2014, Ramilowski 2015, Raredon 2019, connectomeDB2020, iTALK; EGF signalling; secreted signaling; KEGG: hsa04012; Signaling by Epidermal growth factor; ligand-receptor; Growth factor: EGFR family; secreted ligand; literature supported; stimulation; EGF; PMID 2466334, 10085134, 21071413, 18951974, 10209155, 22260327, 20513444, 23762360, 23331499, 16713569
ERBB3 (Receptor tyrosine-protein kinase erbB-3): listed by Baccin 2019 (via LIANA), CellCall (via LIANA), CellTalkDB, EMBRACE (via LIANA), LIANA consensus, LRdb, NicheNet v1, NicheNet v2, OmniPath ligrecextra, Ramilowski 2015, connectomeDB2020, iTALK; secreted ligand; literature supported; predicted; PMID 8702723
EGFR+ERBB2: listed by CellChatDB (via LIANA), CellChatDB v2, Cellinker (via LIANA), LIANA consensus, OmniPath ligrecextra; EGF signalling; secreted signaling; KEGG: hsa04012; PMID 10085134, 2466334
ERBB2 (Receptor tyrosine-protein kinase erbB-2): listed by NicheNet v1, NicheNet v2; predicted
ICAM1 (Intercellular adhesion molecule 1): listed by CellPhoneDB (via LIANA), NicheNet v1; predicted
FOLR1 (Folate receptor alpha): listed by NicheNet v1; predicted
GRIA1 (Glutamate receptor 1): listed by NicheNet v1; predicted
MMP9 (Matrix metalloproteinase-9): listed by NicheNet v2

Ligand: AREG
Protein name: Amphiregulin